Reaction: NADH (MNXM10) + H(+) (MNXM1) + 17beta-hydroxy-5alpha-androstan-3-one (MNXM730284) = 5alpha-androstane-3alpha,17beta-diol (MNXM729267) + NAD(+) (MNXM8)
Mass and charge balanced.
Compounds:
- NADH (MNXM10; chebi:57945), C21H27N7O14P2, charge -2, SMILES NC(=O)C1=CN([C@@H]2O[C@H](COP(=O)([O-])OP(=O)([O-])OC[C@H]3O[C@@H](N4C=NC5=C4N=CN=C5N)[C@H](O)[C@@H]3O)[C@@H](O)[C@H]2O)C=CC1
- H(+) (MNXM1; mnx:PROTON), H, charge 1, SMILES [H+]
- 17beta-hydroxy-5alpha-androstan-3-one (MNXM730284; chebi:16330), C19H30O2, charge 0, SMILES C[C@]12CCC(=O)C[C@@H]1CC[C@@H]1[C@@H]2CC[C@]2(C)[C@@H](O)CC[C@@H]12
- 5alpha-androstane-3alpha,17beta-diol (MNXM729267; chebi:36713), C19H32O2, charge 0, SMILES C[C@]12CC[C@@H](O)C[C@@H]1CC[C@@H]1[C@@H]2CC[C@]2(C)[C@@H](O)CC[C@@H]12
- NAD(+) (MNXM8; chebi:57540), C21H26N7O14P2, charge -1, SMILES NC(=O)C1=CC=C[N+]([C@@H]2O[C@H](COP(=O)([O-])OP(=O)([O-])OC[C@H]3O[C@@H](N4C=NC5=C4N=CN=C5N)[C@H](O)[C@@H]3O)[C@@H](O)[C@H]2O)=C1

The same reaction in each source database:
- KEGG: Androstan-3alpha,17beta-diol + NAD+ <=> Dihydrotestosterone + NADH + H+
- MetaCyc: androstan-3alpha,17beta-diol + NAD+ => 5-dihydrotestosterone + NADH + H+
- Rhea: androstan-3alpha,17beta-diol + NAD(+) = 17beta-hydroxyandrostanone + NADH + H(+)
- Rhea: 5alpha-androstane-3alpha,17beta-diol + NAD(+) = 17beta-hydroxy-5alpha-androstan-3-one + NADH + H(+)
- SABIO-RK: NADH + H+ + 5alpha-Androstane-17beta-ol-3-one = NAD+ + 5alpha-Androstane-3alpha,17beta-diol
- ModelSEED: NAD + Androstan-3alpha,17beta-diol = NADH + H+ + Androstanolone
- ModelSEED: NAD + Androstan-3alpha,17beta-diol = NADH + H+ + 17-BETA-HYDROXYANDROSTAN-3-ONE
- ModelSEED: NAD + 3alpha-androstanediol = NADH + H+ + Androstanolone

Names: androstan-3alpha,17beta-diol:NAD+ oxidoreductase; Androstan-3alpha,17beta-diol:NAD+ oxidoreductase; R04330; 20beta-HSD; (R)-20-hydroxysteroid dehydrogenase; 1.1.1.53-RXN.c; 20beta-hydroxysteroid dehydrogenase; 3alpha(or 20beta)-hydroxysteroid dehydrogenase; 3alpha(or 20beta)-hydroxysteroid:NAD+ oxidoreductase; 3alpha,20beta-hydroxysteroid:NAD+-oxidoreductase; NADH-20beta-hydroxysteroid dehydrogenase; cortisone reductase; dehydrogenase, 20beta-hydroxy steroid; delta4-3-ketosteroid hydrogenase; 3alpha-hydroxysteroid dehydrogenase (A-specific); RXN-12264.c.metaexp.NAD_NADH; all-trans-retinol dehydrogenase (NAD(+)); carbonyl reductase (NADPH); 3alpha-hydroxysteroid dehydrogenase (Re-specific); 3alpha-(17beta)-hydroxysteroid dehydrogenase (NAD(+)); 3alpha-hydroxysteroid 3-dehydrogenase; 3alpha-hydroxysteroid 3-dehydrogenase (Si-specific); 3(or 17)beta-hydroxysteroid dehydrogenase
EC numbers: 1.1.1; 1.1.1.105 (all-trans-retinol dehydrogenase (NAD(+))); 1.1.1.184 (carbonyl reductase (NADPH)); 1.1.1.213 (3alpha-hydroxysteroid dehydrogenase (Re-specific)); 1.1.1.239 (3alpha-(17beta)-hydroxysteroid dehydrogenase (NAD(+))); 1.1.1.357 (3alpha-hydroxysteroid 3-dehydrogenase); 1.1.1.50 (3alpha-hydroxysteroid 3-dehydrogenase (Si-specific)); 1.1.1.51 (3(or 17)beta-hydroxysteroid dehydrogenase); 1.1.1.53 (3alpha(or 20beta)-hydroxysteroid dehydrogenase)
Source identifiers: KEGG R04330, MetaCyc 1.1.1.53-RXN, Rhea 22400, Rhea 42004, SABIO-RK 7910, ModelSEED rxn03008, ModelSEED rxn16892, ModelSEED rxn37153
MetaNetX MNXR151833
